Kinetic measurements of one enzymatic reaction
Arabidopsis thaliana: homoserine dehydrogenase (EC 1.1.1.3).
  forward direction; recombinant; pH 8, 37 °C; Km(L-Homoserine) 0.0052 ± 0.0004 M, concentration(L-Homoserine) 0 to 0.05 M, Vmax 0.0003133 mol s^-1 g^-1, Km(NADP+) 0.000166 ± 9e-06 M, concentration(NADP+) 0 to 0.001 M
Arabidopsis thaliana: homoserine dehydrogenase (EC 1.1.1.3), AKHSDH2 (O81852). Source: Overproduction, purification, and characterization of recombinant bifunctional threonine-sensitive aspartate kinase-homoserine dehydrogenase from Arabidopsis thaliana (PMID 11812230).
  reverse direction; tissue leaf; rate law Hyperbolic; recombinant; pH 8, 37 °C; Vmax 0.0003133 mol s^-1 g^-1, kcat 29.1 s^-1, concentration(NADP+) 0.001 M, concentration(L-Homoserine) 0.05 M, Km(NADP+) 0.0001661 ± 9.3e-06 M, Km(L-Homoserine) 0.0052 ± 0.0004 M
  reverse direction; tissue leaf; inhibited by L-Threonine
  reverse direction; tissue leaf; inhibited by L-Threonine; rate law Hyperbolic inhibition; recombinant; pH 8, 37 °C; concentration(L-Threonine) 0.06 M, Km(NADP+) 0.0006761 ± 3.46e-05 M, Vmax 0.0003133 mol s^-1 g^-1, concentration(NADP+) 0.001 M, concentration(L-Homoserine) 0 to 0.05 M, Km(L-Homoserine) 0.0245 ± 0.0044 M
Arabidopsis thaliana: homoserine dehydrogenase (EC 1.1.1.3), AKHSDH2 (O81852). Source: Mechanism of control of Arabidopsis thaliana aspartate kinase-homoserine dehydrogenase by threonine (PMID 12435751).
  reverse direction; inhibited by Threonine
  reverse direction; recombinant; pH 8, 37 °C; concentration(L-Aspartate 4-semialdehyde) 0 to 0.005 M, Km(L-Aspartate 4-semialdehyde) 0.0014 ± 0.0001 M, Vmax 0.00275 mol s^-1 g^-1, concentration(NADPH) 0 to 0.001 M
  reverse direction
Arabidopsis thaliana: homoserine dehydrogenase (EC 1.1.1.3), AKHSDH2 (O81852). Source: Identification of six novel allosteric effectors of Arabidopsis thaliana aspartate kinase-homoserine dehydrogenase isoforms. Physiological context sets the specificity (PMID 16216875).
  reverse direction; inhibited by Threonine; rate law Hyperbolic inhibition; recombinant; pH 8, 30 °C; concentration(L-Aspartate 4-semialdehyde) 0.0001 M, concentration(unknown compound) 2e-08 M, concentration(Threonine) 0 to 0.01 M, concentration(NADPH) 0.0002 M, Km(Threonine) 0.0085 ± 0.0018 M
  reverse direction; rate law Michaelis-Menten; recombinant; pH 8, 30 °C; Km(L-Aspartate 4-semialdehyde) 0.000311 ± 6e-06 M, concentration(NADPH) 0.0002 M, concentration(unknown compound) 2e-08 M, kcat 196 ± 21 s^-1
  reverse direction; inhibited by Cysteine; rate law Hyperbolic inhibition; recombinant; pH 8, 30 °C; concentration(unknown compound) 2e-08 M, Km(Cysteine) 0.000715 ± 0.000171 M, concentration(L-Aspartate 4-semialdehyde) 0.0001 M, concentration(NADPH) 0.0002 M
  reverse direction; activated by Valine, Serine, Alanine, Cysteine, Isoleucine; inhibited by Leucine, Threonine; rate law Hyperbolic inhibition; recombinant; pH 8, 30 °C; concentration(Leucine) 5.4e-05 M, concentration(Valine) 9.6e-05 M, concentration(Cysteine) 1.5e-05 M, Km(Threonine) 0.00049 ± 5e-05 M, concentration(unknown compound) 2e-08 M, concentration(Threonine) 0 to 0.000317 M, concentration(Isoleucine) 4.8e-05 M, concentration(Alanine) 0.000408 M, concentration(Serine) 6.1e-05 M
Arabidopsis thaliana: homoserine dehydrogenase (EC 1.1.1.3), AKHSDH1 (Q9SA18). Source: Identification of six novel allosteric effectors of Arabidopsis thaliana aspartate kinase-homoserine dehydrogenase isoforms. Physiological context sets the specificity (PMID 16216875).
  reverse direction; inhibited by Threonine; rate law Hyperbolic inhibition; recombinant; pH 8, 30 °C; Km(Threonine) 0.000407 ± 5.6e-05 M, concentration(unknown compound) 2e-08 M, concentration(Threonine) 0 to 0.0005 M, concentration(L-Aspartate 4-semialdehyde) 0.0001 M, concentration(NADPH) 0.0002 M
  reverse direction; rate law Michaelis-Menten; recombinant; pH 8, 30 °C; concentration(unknown compound) 2e-08 M, Km(L-Aspartate 4-semialdehyde) 0.00029 ± 1.7e-05 M, concentration(NADPH) 0.0002 M, kcat 245 ± 19 s^-1
  reverse direction; inhibited by Cysteine; rate law Hyperbolic inhibition; recombinant; pH 8, 30 °C; concentration(NADPH) 0.0002 M, concentration(L-Aspartate 4-semialdehyde) 0.0001 M, Km(Cysteine) 0.00029 ± 4.5e-05 M, concentration(unknown compound) 2e-08 M
Escherichia coli: homoserine dehydrogenase (EC 1.1.1.3). Source: Production and characterization of bifunctional enzymes. Domain swapping to produce new bifunctional enzymes in the aspartate pathway (PMID 11888289).
  forward direction; inhibited by L-Threonine; Km(L-Homoserine) 0.00068 ± 2e-05 M, kcat/Km(L-Homoserine) 4900 M^-1 s^-1, kcat 3.3 ± 0.02 s^-1, Ki(L-Threonine) 4e-05 ± 1e-05 M
  forward direction; inhibited by L-Threonine; kcat 0.51 ± 0.1 s^-1, Ki(L-Threonine) 0.017 ± 0.005 M, Km(L-Homoserine) 0.0172 ± 0.0012 M, kcat/Km(L-Homoserine) 30 M^-1 s^-1
  forward direction; inhibited by L-Threonine, L-Lysine; Ki(L-Lysine) 2e-05 ± 3e-06 M, kcat 24 ± 7 s^-1, Km(L-Homoserine) 0.00041 ± 9e-05 M, kcat/Km(L-Homoserine) 5.9e+04 M^-1 s^-1, Ki(L-Threonine) 0.00015 ± 1e-05 M
Escherichia coli: homoserine dehydrogenase (EC 1.1.1.3), thrA (P00561). Source: Production and characterization of bifunctional enzymes. Domain swapping to produce new bifunctional enzymes in the aspartate pathway (PMID 11888289).
  forward direction; inhibited by L-Threonine; kcat 0.24 ± 0.02 s^-1, kcat/Km(L-Homoserine) 210 M^-1 s^-1, Km(L-Homoserine) 0.0012 ± 0.0003 M, Ki(L-Threonine) 0.00023 ± 7e-05 M
Saccharomyces cerevisiae: homoserine dehydrogenase (EC 1.1.1.3).
  reverse direction; recombinant; pH 7.5, 37 °C; kcat 126 ± 23 s^-1, Km(L-Aspartate 4-semialdehyde) 0.00022 ± 4e-05 M, kcat/Km(L-Aspartate 4-semialdehyde) 5.73e+05 M^-1 s^-1, concentration(NADPH) 0.0002 M

Reaction: NADP+ + L-Homoserine <-> H+ + NADPH + L-Aspartate 4-semialdehyde (SABIO-RK)